4-nitro-6-oxohepta-2,4-dienedioate (cpd33464) in ModelSEED biochemistry

formula C7H3NO7, charge -2, mass 213.103; SMILES O=C([O-])/C=C/C(=C/C(=O)C(=O)[O-])[N+](=O)[O-]; InChIKey WQSLVSOAROUIFS-XLFBNKDWSA-L

MetaCyc CPD-15181

Formed in:
- O2 + 5-Nitrosalicylate => H+ + 4-nitro-6-oxohepta-2,4-dienedioate (rxn44562)
Consumed in:
- H+ + 4-nitro-6-oxohepta-2,4-dienedioate <=> Nitrite + 2-oxo-3-(5-oxofuran-2-ylidene)propanoate (rxn45721)